STARD13: pathway-derived functional interactions
Reactome functional interaction network. Organism: Homo sapiens.

STARD13 acts on [catalysis] RHOB, RHOC.
STARD13 is acted on by [expression control] NFKB1, SRF.